CAMKMT (Homo sapiens): relations recorded in Comparative Toxicogenomics Database
This database curates links between chemicals and genes. Its gene-to-gene pairs are inferred by rule, often only because both genes are linked to the same chemical, so the cited papers may not show a direct effect.

CAMKMT has its expression controlled by NOG [PMID 27188386].
CAMKMT is affected by (-)-epigallocatechin 3-gallate [PMID 22079256]; 2-palmitoylglycerol [PMID 37199045]; all-trans-retinoic acid [PMID 21934132, 33167477]; aristolochic acid A [PMID 33212167]; atrazine [PMID 22378314]; benzo[a]pyrene [PMID 20106945, 21632981]; bis(2-ethylhexyl) phthalate [PMID 31163220]; cisplatin [PMID 27392435]; dorsomorphin [PMID 27188386]; ethyl methanesulfonate [PMID 23649840]; formaldehyde [PMID 23649840]; methyl methanesulfonate [PMID 23649840]; methylarsonous acid [PMID 24625837]; phenylmercury acetate [PMID 26272509, 27188386]; potassium chromate [PMID 22079256]; quercetin [PMID 21632981]; testosterone enanthate [PMID 17440010]; valproic acid [PMID 15901671, 23179753, 25979313, 27188386, 28001369, 29154799].